Curated chemical-gene interactions, Comparative Toxicogenomics Database
Organism: organism not stated

The compound results in increased activity of protein:
- AHR (PMID 30608650)

Compound: 6-prenylnaringenin (MeSH C521871)
